MNXR180934: heme oxygenase

Reaction: Fe(2+) (MNXM1370983) + biliverdin IXalpha (MNXM416) + 3 NADP(+) (MNXM5) + carbon monoxide(1+) (MNXM726638) + 3 H2O (WATER) = 6 H(+) (MNXM1) + 3 O2 (MNXM735438) + 3 NADPH (MNXM738702) + Heme (MNXM78362)
Mass and charge balanced.
Compounds:
- Fe(2+) (MNXM1370983; chebi:29033), Fe, charge 2, SMILES [Fe+2]
- biliverdin IXalpha (MNXM416; chebi:57991), C33H32N4O6, charge -2, SMILES C=CC1=C(C)/C(=C/C2=N/C(=C\C3=C(CCC(=O)[O-])C(C)=C(/C=C4\NC(=O)C(C)=C4C=C)N3)C(CCC(=O)[O-])=C2C)NC1=O
- NADP(+) (MNXM5; chebi:58349), C21H25N7O17P3, charge -3, SMILES NC(=O)C1=CC=C[N+]([C@@H]2O[C@H](COP(=O)([O-])OP(=O)([O-])OC[C@H]3O[C@@H](N4C=NC5=C4N=CN=C5N)[C@H](OP(=O)([O-])[O-])[C@@H]3O)[C@@H](O)[C@H]2O)=C1
- carbon monoxide(1+) (MNXM726638; chebi:58072), CHO, charge 1, SMILES [H]C#[O+]
- H2O (WATER; mnx:WATER), H2O, charge 0, SMILES [H]O[H]
- H(+) (MNXM1; mnx:PROTON), H, charge 1, SMILES [H+]
- O2 (MNXM735438; chebi:15379), O2, charge 0, SMILES O=O
- NADPH (MNXM738702; chebi:57783), C21H26N7O17P3, charge -4, SMILES NC(=O)C1=CN([C@@H]2O[C@H](COP(=O)([O-])OP(=O)([O-])OC[C@H]3O[C@@H](N4C=NC5=C4N=CN=C5N)[C@H](OP(=O)([O-])[O-])[C@@H]3O)[C@@H](O)[C@H]2O)C=CC1
- Heme (MNXM78362; seedM:cpd00028), C34H30FeN4O4, charge -2, SMILES C=CC1=C(C)C2=N/C1=C\C1=C(C)C(CCC(=O)[O-])=C3/C=C4\N=C(/C=C5/C(C)=C(C=C)/C(=C/2)N5[Fe]N13)C(C)=C4CCC(=O)[O-]

The same reaction in each source database:
- ModelSEED rxn35399 (heme oxygenase; R_HOXG): 3 NADPH + 3 O2 + Heme + 6 H+ = 3 H2O + 3 NADP + CO + Biliverdin + Fe+2
